Organism: Yersinia pseudotuberculosis serotype I (strain IP32953)

Sub-pathway: (R)-lactate from methylglyoxal
Step 2 of 2: Hydroxyacylglutathione hydrolase, gene gloB (YPTB2967), UniProt Q667M5, EC 3.1.2.6
  an S-(2-hydroxyacyl)glutathione + H2O = a 2-hydroxy carboxylate + glutathione + H(+) [RHEA:21864]
  Cofactors: Zn(2+)
  Evidence for the pathway: by sequence model

Pathway: methylglyoxal degradation (secondary metabolite metabolism) in Yersinia pseudotuberculosis serotype I (strain IP32953).
